UMP biosynthesis via salvage pathway in Paenarthrobacter aurescens (strain TC1)

Class: Pyrimidine metabolism

Sub-pathway: UMP from uracil
Step 1 of 1: Uracil phosphoribosyltransferase, gene upp (AAur_0795), UniProt A1R2Y2, EC 2.4.2.9
  UMP + diphosphate = 5-phospho-alpha-D-ribose 1-diphosphate + uracil [RHEA:13017]
  Cofactors: Mg(2+)
  Regulation: Allosterically activated by GTP.
  Function: Catalyzes the conversion of uracil and 5-phospho-alpha-D-ribose 1-diphosphate (PRPP) to UMP and diphosphate.
  Evidence for the pathway: by sequence model
